A biochemical reaction

Equation:
UDP-glucose + Flavonol 3-O-beta-D-glucoside <=> UDP + Flavonol 3-O-beta-D-glucosyl-(1->2)-beta-D-glucoside

Compounds:
* UDP (C00015, C9H14N2O12P2)
* UDP-glucose (C00029, C15H24N2O17P2)
* Flavonol 3-O-beta-D-glucoside (C03946, C21H20O8)
* Flavonol 3-O-beta-D-glucosyl-(1->2)-beta-D-glucoside (C15581, C27H30O13)

Substrate-product pairs:
* UDP / UDP-glucose (RC00005)
* Flavonol 3-O-beta-D-glucoside / Flavonol 3-O-beta-D-glucosyl-(1->2)-beta-D-glucoside (RC00049)

Name of this reaction: UDP-glucose:flavonol-3-O-glucoside 2''-O-beta-D-glucosyltransferase
KEGG reaction R07339

Enzymes:
* flavonol-3-O-glucoside glucosyltransferase (EC 2.4.1.239)

Cross-references:
* RHEA: 18896
